Autophagy: A Lysosome-Dependent Process with Implications in Cellular Redox Homeostasis and Human Disease
Autophagy: A Lysosome-Dependent Process with Implications in Cellular Redox Homeostasis and Human Disease. Stefan W. Ryter, et al. Antioxid Redox Signal. 2019 Jan 1;30(1):138-159. PMC6251060, F4

Mechanisms of mitochondrial autophagy (mitophagy). Mitophagy can proceed via PINK1/Parkin-dependent and independent pathways. In the PINK1/Parkin-dependent pathway, healthy mitochondria permit PINK1 (a serine/threonine kinase) into the IMM via TOM and TIM-23 proteins. The matrix metalloprotease of mitochondria cleaves the MTS of PINK1. However, during severe oxidative stress, impaired mitochondria with declining mitochondrial membrane potential fail to import PINK1 into the IMM. Under these conditions, PINK1 associates with TOM and accumulates on the OMM. PINK1 promotes the recruitment and activation of Parkin from the cytoplasm to the OMM. Parkin ubiquitinates various OMM proteins (e.g., mitofusin 1 and mitofusin 2, VDAC, and Miro). Subsequently, p62, a cargo adaptor protein, recognizes and binds to the ubiquitinated OMM proteins. Finally, p62 binds with LC3B and promotes autophagosome formation. PINK1/Parkin-independent mitophagy involves interaction of LC3B with OMM proteins: FUNDC1, Nix/Bnip3L, and Bnip3 through the LIR. This results in removal of mitochondria through mitophagy. Bnip3, Bcl-2/adenovirus E1B 19 kDa-interacting protein-3; FUNDC1, FUN14 domain containing 1; IMM, inner mitochondrial membrane; LIR, LC3-interacting region; MTS, mitochondral targeting signal; Nix/Bnip3L, NIP3-like protein X; OMM, outer mitochondrial membrane; PINK1, phosphatase and tensin homologue deleted in chromosome 10 (PTEN)-induced putative kinase 1; TIM, translocase of inner membrane; TOM, translocase of outer membrane; VDAC, voltage-dependent anion channel. To see this illustration in color, the reader is referred to the web version of this article at www.liebertpub.com/ars

Candidate Homo sapiens genes, from OCR of the figure and alias matching: PINK1, MFN1, FUNDC1
